Arginine and proline metabolism

135 reactions in ModelSEED biochemistry, ordered through shared intermediates.

1. Carbon-dioxide:ammonia ligase (ADP-forming,carbamate-phosphorylating) (rxn00113): H2O + 2 ATP + CO2 + NH3 <=> 2 ADP + Phosphate + 3 H+ + Carbamoylphosphate. EC 6.3.4.16, 6.3.4.16-
2. ATP:carbamate phosphotransferase (rxn00114): ADP + 2 H+ + Carbamoylphosphate => ATP + CO2 + NH3. EC 2.7.2.2
3. S-adenosyl-L-methionine carboxy-lyase [(5-deoxy-5-adenosyl)(3-aminopropyl)methylsulfonium-forming] (rxn00127): S-Adenosyl-L-methionine + H+ => CO2 + S-Adenosylmethioninamine. EC 4.1.1.50
4. S-adenosylmethioninamine:putrescine 3-aminopropyltransferase (rxn01406): Putrescine + S-Adenosylmethioninamine => H+ + 5-Methylthioadenosine + Spermidine. EC 2.5.1.16
5. spermidine:(acceptor) oxidoreductase (rxn01401): H2O + O2 + Spermidine => H2O2 + 4-Aminobutanal + 1,3-Propanediamine. EC 1.5.3.14, 1.5.99.6
6. 4-Aminobutyraldehyde:NAD+ oxidoreductase (rxn01459): H2O + NADP + 4-Aminobutanal => NADPH + 2 H+ + GABA. EC 1.2.1.3; dG'0 -11.2 +/- 0.6 kcal/mol (eQuilibrator)
7. L-Arginine:4-aminobutanoate amidinotransferase (rxn01461): L-Arginine + GABA <=> Ornithine + 4-Guanidinobutanoate. EC 2.1.4.1
8. L-Ornithine:2-oxo-acid aminotransferase (rxn00467): 2-Oxoglutarate + Ornithine <=> L-Glutamate + L-Glutamate5-semialdehyde. EC 2.6.1.13
9. ATP:L-glutamate 5-phosphotransferase (rxn00179): ATP + L-Glutamate <=> ADP + L-Glutamyl 5-phosphate. EC 2.7.2.11; dG'0 8.0 +/- 0.6 kcal/mol (eQuilibrator)
10. L-glutamate-5-semialdehyde:NADP+ 5-oxidoreductase (phosphorylating) (rxn02373): NADP + Phosphate + L-Glutamate5-semialdehyde <=> NADPH + H+ + L-Glutamyl 5-phosphate. EC 1.2.1.41; dG'0 3.4 +/- 0.4 kcal/mol (eQuilibrator)
11. N2-(D-1-carboxyethyl)-L-arginine:NAD+ oxidoreductase (L-arginine-forming) (rxn00402): H2O + NAD + Octopine <=> NADH + Pyruvate + L-Arginine + H+. EC 1.5.1.11; dG'0 7.5 +/- 0.0 kcal/mol (openTECR)
12. L-Arginine amidinohydrolase (rxn00394): H2O + L-Arginine => Ornithine + Urea. EC 3.5.3.1
13. Urea amidohydrolase (rxn00101): H2O + 2 H+ + Urea => CO2 + 2 NH3. EC 3.5.1.5; dG'0 -5.8 +/- 1.0 kcal/mol (Group contribution)
14. N2-(D-1,3-dicarboxypropyl)-L-arginine:NADP+ oxidoreductase (L-arginine-forming) (rxn00403): H2O + NADP + D-Nopaline <=> NADPH + 2-Oxoglutarate + L-Arginine + H+. EC 1.5.1.19
15. L-Arginine iminohydrolase (rxn00395): H2O + L-Arginine => NH3 + Citrulline. EC 3.5.3.6
16. L-Citrulline:L-aspartate ligase (AMP-forming) (rxn01434): ATP + L-Aspartate + Citrulline <=> PPi + AMP + H+ + L-Argininosuccinate. EC 6.3.4.5; dG'0 -1.4 +/- 1.8 kcal/mol (openTECR)
17. 2-(Nomega-L-arginino)succinate arginine-lyase (fumarate-forming) (rxn00802): L-Argininosuccinate <=> L-Arginine + Fumarate. EC 4.3.2.1; dG'0 2.8 +/- 0.0 kcal/mol (openTECR)
18. ATP:L-arginine Nomega-phosphotransferase (rxn00396): ATP + L-Arginine <=> ADP + H+ + Phosphoarginine. EC 2.7.3.3; dG'0 1.8 +/- 1.3 kcal/mol (openTECR)
19. N2-Acetyl-L-ornithine amidohydrolase (rxn00469): H2O + N-Acetylornithine <=> Acetate + Ornithine. EC 3.5.1.14, 3.5.1.16
20. L-ornithine carboxy-lyase (putrescine-forming) (rxn00470): Ornithine + H+ => CO2 + Putrescine. EC 4.1.1.17
21. Putrescine:oxygen oxidoreductase (deaminating) (rxn00852): H2O + O2 + Putrescine => NH3 + H2O2 + 4-Aminobutanal. EC 1.4.3.10, 1.4.3.22; dG'0 -24.0 +/- 1.3 kcal/mol (Group contribution)
22. 4-aminobutanal:NAD+ 1-oxidoreductase (rxn01851): H2O + NAD + 4-Aminobutanal => NADH + 2 H+ + GABA. EC 1.2.1.-, 1.2.1.19, 1.2.1.3; dG'0 -11.2 +/- 0.6 kcal/mol (eQuilibrator)
23. L-histidine:4-aminobutanoate ligase (AMP-forming) (rxn01463): ATP + L-Histidine + GABA <=> PPi + AMP + H+ + Homocarnosine. EC 6.3.2.11
24. alpha-Aminobutyryl histidine hydrolase (rxn01464): H2O + Homocarnosine <=> L-Histidine + GABA. EC 3.4.13.18, 3.4.13.20
25. RXN-11222.c (rxn21501): ATP + L-Histidine + GABA <=> ADP + Phosphate + H+ + Homocarnosine. EC 6.3.2.11
26. R02895 (rxn02072): 3 H+ + Linatine => L-Glutamine + D-Proline
27. L-Glutamine amidohydrolase (rxn00189): H2O + L-Glutamine => NH3 + L-Glutamate. EC 3.5.1.2, 3.5.1.38, 6.3.5.4, 6.3.5.5; dG'0 -4.0 +/- 0.0 kcal/mol (openTECR)
28. L-glutamate:NAD+ oxidoreductase (deaminating) (rxn00182): H2O + NAD + L-Glutamate <=> NADH + NH3 + 2-Oxoglutarate + H+. EC 1.4.1.2, 1.4.1.3, 1.4.1.4; dG'0 8.2 +/- 1.5 kcal/mol (openTECR)
29. putrescine:2-oxoglutarate aminotransferase (rxn00856): 2-Oxoglutarate + Putrescine <=> L-Glutamate + 4-Aminobutanal. EC 2.6.1.29, 2.6.1.82; dG'0 0.7 +/- 0.5 kcal/mol (eQuilibrator)
30. L-Glutamate:NADP+ oxidoreductase (deaminating) (rxn00184): H2O + NADP + L-Glutamate <=> NADPH + NH3 + 2-Oxoglutarate + H+. EC 1.4.1.3, 1.4.1.4; dG'0 8.4 +/- 0.6 kcal/mol (openTECR)
31. L-Proline,2-oxoglutarate:oxygen oxidoreductase (4-hydroxylating) (rxn00932): O2 + 2-Oxoglutarate + L-Proline => CO2 + Succinate + trans-4-Hydroxy-L-proline. EC 1.14.11.2, 1.14.11.57
32. 4-Hydroxy-L-proline:NAD+ oxidoreductase (rxn02355): NAD + trans-4-Hydroxy-L-proline <=> NADH + 2 H+ + 4-Oxoproline. EC 1.1.1.104
33. 4-Hydroxy-L-proline:NADP+ oxidoreductase (rxn02357): NADP + trans-4-Hydroxy-L-proline <=> NADPH + 2 H+ + 4-Oxoproline. EC 1.1.1.104
34. R03249 (rxn02326): 2-Oxo-5-aminovalerate => H2O + H+ + 1-Pyrroline-2-carboxylate
35. L-proline:NAD+ 2-oxidoreductase (rxn00928): NAD + L-Proline <=> NADH + 2 H+ + 1-Pyrroline-2-carboxylate. EC 1.5.1.1; dG'0 3.0 +/- 1.6 kcal/mol (dGPredictor)
36. L-proline:NADP+ 2-oxidoreductase (rxn00930): NADP + L-Proline <=> NADPH + 2 H+ + 1-Pyrroline-2-carboxylate. EC 1.5.1.1, 1.5.1.21; dG'0 3.3 +/- 0.0 kcal/mol (openTECR)
37. trans-4-Hydroxy-L-proline:NAD+ 5-oxidoreductase (rxn02356): NADH + 2 H+ + 3-Hydroxy-L-1-pyrroline-5-carboxylate => NAD + trans-4-Hydroxy-L-proline. EC 1.5.1.2
38. trans-4-Hydroxy-L-proline 2-epimerase (rxn02360): trans-4-Hydroxy-L-proline <=> cis-4-Hydroxy-D-proline. EC 5.1.1.8; dG'0 0.0 +/- 0.0 kcal/mol (openTECR)
39. cis-4-Hydroxy-D-proline:oxygen oxidoreductase (deaminating) (rxn02946): O2 + cis-4-Hydroxy-D-proline => H2O2 + H+ + 1-Pyrroline-4-hydroxy-2-carboxylate. EC 1.4.3.3
40. 1-Pyrroline-4-hydroxy-2-carboxylate aminohydrolase (decyclizing) (rxn01635): H2O + H+ + 1-Pyrroline-4-hydroxy-2-carboxylate <=> NH3 + 2,5-Dioxopentanoate. EC 3.5.4.22
41. trans-4-Hydroxy-L-proline:NADP+ 5-oxidoreductase (rxn02358): NADPH + 2 H+ + 3-Hydroxy-L-1-pyrroline-5-carboxylate => NADP + trans-4-Hydroxy-L-proline. EC 1.5.1.2
42. trans-4-Hydroxy-L-proline:(acceptor) oxidoreductase (rxn02359): H+ + FADH2 + 3-Hydroxy-L-1-pyrroline-5-carboxylate => FAD + trans-4-Hydroxy-L-proline. EC 1.5.-.-
43. trans-L-3-Hydroxyproline hydro-lyase (rxn03037): trans-L-3-Hydroxyproline => H2O + H+ + 1-Pyrroline-2-carboxylate. EC 4.2.1.77
44. R04443 (rxn03070): H2O + H+ + 3-Hydroxy-L-1-pyrroline-5-carboxylate <=> L-4-Hydroxyglutamatesemialdehyde
45. L-erythro-4-Hydroxyglutamate:NAD+ oxidoreductase (rxn03424): H2O + NAD + L-4-Hydroxyglutamatesemialdehyde => NADH + 2 H+ + 4-Hydroxy-L-glutamate. EC 1.5.1.12, 1.5.99.8; dG'0 -8.6 +/- 0.4 kcal/mol (eQuilibrator)
46. L-1-Pyrroline-3-hydroxy-5-carboxylate:NAD+ oxidoreductase (rxn03071): 2 H2O + NAD + 3-Hydroxy-L-1-pyrroline-5-carboxylate <=> NADH + H+ + 4-Hydroxy-L-glutamate. EC 1.5.1.12
47. L-1-Pyrroline-3-hydroxy-5-carboxylate:NADP+ oxidoreductase (rxn03072): 2 H2O + NADP + 3-Hydroxy-L-1-pyrroline-5-carboxylate <=> NADPH + H+ + 4-Hydroxy-L-glutamate. EC 1.5.1.12
48. D-Aspartate:2-oxoglutarate aminotransferase (rxn03426): D-Aspartate + 4-Hydroxy-2-oxoglutarate <=> Oxaloacetate + 4-Hydroxy-L-glutamate. EC 2.6.1.21; dG'0 -0.0 +/- 0.5 kcal/mol (eQuilibrator)
49. D-aspartate:2-oxoglutarate aminotransferase (rxn39478): D-Aspartate + D-4-Hydroxy-2-oxoglutarate <=> Oxaloacetate + L-erythro-4-Hydroxyglutamate. dG'0 -0.6 +/- 0.5 kcal/mol (eQuilibrator)
50. L-erythro-4-hydroxyglutamate:2-oxoglutarate aminotransferase (rxn15507): 2-Oxoglutarate + L-erythro-4-Hydroxyglutamate <=> L-Glutamate + D-4-Hydroxy-2-oxoglutarate. EC 2.6.1.1, 2.6.1.23; dG'0 -2.0 +/- 0.5 kcal/mol (eQuilibrator)
51. L-Glutamate:ammonia ligase (ADP-forming) (rxn00187): ATP + NH3 + L-Glutamate <=> ADP + Phosphate + L-Glutamine + H+. EC 6.3.1.2; dG'0 -4.1 +/- 0.6 kcal/mol (openTECR)
52. R04446 (rxn03073): 2-Oxo-4-hydroxy-5-aminovalerate => H2O + H+ + 1-Pyrroline-4-hydroxy-2-carboxylate
53. R04447 (rxn03074): 1-Pyrroline-4-hydroxy-2-carboxylate => H2O + Pyrrole-2-carboxylate
54. R00135 (rxn05776): H2O => L-Proline. EC 3.4.11.5
55. proline racemase (rxn00933): L-Proline <=> D-Proline. EC 5.1.1.4
56. D-Proline:oxygen oxidoreductase (rxn02071): O2 + D-Proline => H2O2 + H+ + 1-Pyrroline-2-carboxylate. EC 1.4.3.3
57. L-1-pyrroline-3-hydroxy-5-carboxylate dehydrogenase (rxn27940): 2 H2O + NAD + 3-Hydroxy-L-1-pyrroline-5-carboxylate <=> NADH + H+ + L-erythro-4-Hydroxyglutamate. EC 1.5.1.12
58. L-1-Pyrroline-3-hydroxy-5-carboxylate:NADP+ oxidoreductase (rxn32266): 2 H2O + NADP + 3-Hydroxy-L-1-pyrroline-5-carboxylate <=> NADPH + H+ + L-erythro-4-Hydroxyglutamate. EC 1.5.1.12
59. urea-1-carboxylate amidohydrolase (rxn00002): H2O + 3 H+ + Allophanate => 2 CO2 + 2 NH3. EC 3.5.1.54
60. L-Glutamate 5-semialdehyde:NAD+ oxidoreductase (rxn00183): H2O + NAD + L-Glutamate5-semialdehyde => NADH + L-Glutamate + 2 H+. EC 1.2.1.88, 1.5.1.12; dG'0 -10.8 +/- 0.6 kcal/mol (eQuilibrator)
61. acetyl-CoA:L-glutamate N-acetyltransferase (rxn00192): Acetyl-CoA + L-Glutamate <=> CoA + H+ + N-Acetyl-L-glutamate. EC 2.3.1.1; dG'0 -7.5 +/- 1.7 kcal/mol (dGPredictor)
62. ATP:N-acetyl-L-glutamate 5-phosphotransferase (rxn01917): ATP + N-Acetyl-L-glutamate <=> ADP + n-acetylglutamyl-phosphate. EC 2.7.2.8; dG'0 7.6 +/- 0.8 kcal/mol (eQuilibrator)
63. N-acetyl-L-glutamate-5-semialdehyde:NADP+ 5-oxidoreductase (phosphrylating) (rxn02465): NADP + Phosphate + 2-Acetamido-5-oxopentanoate <=> NADPH + H+ + n-acetylglutamyl-phosphate. EC 1.2.1.38; dG'0 2.7 +/- 0.4 kcal/mol (eQuilibrator)
64. N-succinyl-L-glutamate amidohydrolase (rxn00291): H2O + N-Succinyl-L-glutamate <=> L-Glutamate + Succinate. EC 3.5.1.96
65. N2-Acetyl-L-ornithine:L-glutamate N-acetyltransferase (rxn01636): L-Glutamate + N-Acetylornithine <=> Ornithine + N-Acetyl-L-glutamate. EC 2.3.1.35; dG'0 0.5 +/- 0.0 kcal/mol (openTECR)
66. L-ornithine ammonia-lyase (cyclizing; L-proline-forming) (rxn00471): Ornithine => NH3 + L-Proline. EC 4.3.1.12
67. L-proline:(acceptor) oxidoreductase (rxn05947): L-Proline + A <=> 1-Pyrroline-5-carboxylate + AH2. EC 1.5.99.8
68. (S)-1-pyrroline-5-carboxylate:NAD+ oxidoreductase (rxn00503): 2 H2O + NAD + 1-Pyrroline-5-carboxylate => NADH + L-Glutamate + H+. EC 1.5.1.12
69. glutamate putrescine ligase (rxn05123): ATP + L-Glutamate + Putrescine <=> ADP + Phosphate + H+ + gamma-L-Glutamylputrescine. EC 6.3.1.11; dG'0 -2.0 +/- 0.7 kcal/mol (eQuilibrator)
70. R07415 (rxn05124): H2O + O2 + gamma-L-Glutamylputrescine => NH3 + H2O2 + gamma-glutamyl-gamma-butyraldehyde. EC 1.4.3.-, 1.4.3.M3
71. R07417 (rxn05126): H2O + NAD + gamma-glutamyl-gamma-butyraldehyde => NADH + 2 H+ + gamma-Glutamyl-GABA. EC 1.2.1.-; dG'0 -8.6 +/- 0.4 kcal/mol (eQuilibrator)
72. 4-(Glutamylamino)butanoate amidohydrolase (rxn05128): H2O + gamma-Glutamyl-GABA => L-Glutamate + GABA. EC 3.5.1.94
73. N2-Acetyl-L-ornithine:2-oxoglutarate aminotransferase (rxn01637): 2-Oxoglutarate + N-Acetylornithine <=> L-Glutamate + 2-Acetamido-5-oxopentanoate. EC 2.6.1.11
74. N2-succinyl-L-ornithine:2-oxoglutarate 5-aminotransferase (rxn02944): 2-Oxoglutarate + N2-Succinyl-L-ornithine <=> L-Glutamate + N-Succinyl-L-glutamate 5-semialdehyde. EC 2.6.1.13, 2.6.1.81; dG'0 -0.5 +/- 0.5 kcal/mol (eQuilibrator)
75. N-succinyl-L-glutamate 5-semialdehyde:NAD+ oxidoreductase (rxn03422): H2O + NAD + N-Succinyl-L-glutamate 5-semialdehyde => NADH + 2 H+ + N-Succinyl-L-glutamate. EC 1.2.1.-, 1.2.1.71; dG'0 -9.3 +/- 0.4 kcal/mol (eQuilibrator)
76. L-Arginine,NADPH:oxygen oxidoreductase (N-(omega)-hydroxyarginine-forming) (rxn00400): NADPH + O2 + L-Arginine + H+ => H2O + NADP + N-(omega)-Hydroxyarginine. EC 1.14.13.39
77. N-(omega)-Hydroxyarginine,NADPH:oxygen oxidoreductase (nitric-oxide-forming) (rxn14091): NADPH + 2 O2 + 2 N-(omega)-Hydroxyarginine => 2 H2O + NADP + H+ + 2 Citrulline + 2 NO. EC 1.14.13.165, 1.14.13.39
78. Carbamoyl-phosphate:L-ornithine carbamoyltransferase (rxn01019): Ornithine + Carbamoylphosphate <=> Phosphate + H+ + Citrulline. EC 2.1.3.3; dG'0 -7.1 +/- 0.0 kcal/mol (openTECR)
79. L-Arginine:oxygen 2-oxidoreductase (decarboxylating) (rxn00401): O2 + L-Arginine => H2O + CO2 + 4-Guanidinobutanamide. EC 1.13.12.1
80. 4-Guanidinobutanamide amidohydrolase (rxn02275): H2O + 4-Guanidinobutanamide <=> NH3 + 4-Guanidinobutanoate. EC 3.5.1.4; dG'0 -2.9 +/- 0.6 kcal/mol (eQuilibrator)
81. 4-Guanidinobutanoate amidinohydrolase (rxn01462): H2O + 4-Guanidinobutanoate => Urea + GABA. EC 3.5.3.7
82. Urea:carbon-dioxide ligase (ADP-forming) (rxn00560): ATP + Urea + H2CO3 <=> ADP + Phosphate + H+ + Allophanate. EC 6.3.4.6
83. L-Arginine:glycine amidinotransferase (rxn00404): Glycine + L-Arginine <=> Ornithine + Glycocyamine. EC 2.1.4.1; dG'0 -0.1 +/- 0.0 kcal/mol (openTECR)
84. ATP:guanidoacetate N-phosphotransferase (rxn01877): ATP + Glycocyamine <=> ADP + H+ + Phosphoguanidinoacetate. EC 2.7.3.1; dG'0 -2.1 +/- 0.0 kcal/mol (openTECR)
85. L-arginine carboxy-lyase (agmatine-forming) (rxn00405): L-Arginine + H+ => CO2 + Agmatine. EC 4.1.1.19
86. Agmatine amidinohydrolase (rxn00858): H2O + Agmatine => Urea + Putrescine. EC 3.5.3.11
87. acetyl-CoA:putrescine N-acetyltransferase (rxn00855): Acetyl-CoA + Putrescine <=> CoA + H+ + N-Acetylputrescine. EC 2.3.1.57; dG'0 -4.9 +/- 0.5 kcal/mol (eQuilibrator)
88. N-Acetylputrescine acetylhydrolase (rxn00857): H2O + N-Acetylputrescine <=> Acetate + Putrescine. EC 3.5.1.62; dG'0 -2.3 +/- 0.5 kcal/mol (eQuilibrator)
89. putrescine:pyruvate aminotransferase (rxn14077): Pyruvate + Putrescine <=> L-Alanine + 4-Aminobutanal. EC 2.6.1.-, 2.6.1.113, 2.6.1.29; dG'0 0.6 +/- 0.5 kcal/mol (eQuilibrator)
90. L-arginine:pyruvate aminotransferase (rxn11731): Pyruvate + L-Arginine <=> L-Alanine + 2-Oxo-5-guanidinopentanoate. EC 2.6.1.84
91. 2-oxo-5-Guanidinopentanoate carboxy-lyase (rxn02274): H+ + 2-Oxo-5-guanidinopentanoate => CO2 + 4-Guanidinobutanal. EC 4.1.1.-, 4.1.1.75
92. 4-Guanidinobutanal:NAD+ 1-oxidoreductase (rxn02273): H2O + NAD + 4-Guanidinobutanal => NADH + 2 H+ + 4-Guanidinobutanoate. EC 1.2.1.54; dG'0 -8.2 +/- 0.4 kcal/mol (eQuilibrator)
93. (S)-1-pyrroline-5-carboxylate:NADP+ oxidoreductase (rxn00504): 2 H2O + NADP + 1-Pyrroline-5-carboxylate => NADPH + L-Glutamate + H+. EC 1.5.1.12
94. succinyl-CoA:L-arginine N2-succinyltransferase (rxn00601): L-Arginine + Succinyl-CoA => CoA + H+ + N2-Succinyl-L-arginine. EC 2.3.1.109
95. N2-succinyl-L-arginine iminohydrolase (decarboxylating) (rxn02927): 2 H2O + 2 H+ + N2-Succinyl-L-arginine => CO2 + 2 NH3 + N2-Succinyl-L-ornithine. EC 2.6.1.69, 3.5.3.23
96. carbamoyl-phosphate:N2-succinyl-L-ornithine carbamoyltransferase (rxn14372): Carbamoylphosphate + N2-Succinyl-L-ornithine <=> Phosphate + H+ + N-Succinyl-L-citrulline. EC 2.1.3.11
97. N-Carbamoylputrescine amidohydrolase (rxn00853): H2O + 2 H+ + N-Carbamoylputrescine => CO2 + NH3 + Putrescine. EC 3.5.1.53
98. carboxyspermidine:NADP+ oxidoreductase (rxn15947): NADPH + H+ + Putrescine + L-Aspartate4-semialdehyde => H2O + NADP + Carboxyspermidine. EC 1.5.1.-, 1.5.1.43
99. carboxyspermidine carboxy-lyase (spermidine-forming) (rxn15949): H+ + Carboxyspermidine => CO2 + Spermidine. EC 4.1.1.-, 4.1.1.96
100. S-adenosylmethioninamine:spermidine 3-aminopropyltransferase (rxn02061): Spermidine + S-Adenosylmethioninamine => H+ + 5-Methylthioadenosine + Spermine. EC 2.5.1.16, 2.5.1.22
101. spermidine:oxygen oxidoreductase (spermidine-forming) (rxn13388): H2O + O2 + Spermine => H2O2 + Spermidine + 3-Aminopropanal. EC 1.5.3.16, 1.5.3.17
102. Spermidine:(acceptor) oxidoreductase (rxn06061): H2O + Spermidine + A <=> 4-Aminobutanal + 1,3-Propanediamine + AH2. EC 1.5.99.6
103. carboxynorspermidine:NADP+ oxidoreductase (rxn15948): NADPH + H+ + L-Aspartate4-semialdehyde + 1,3-Propanediamine => H2O + NADP + Carboxynorspermidine. EC 1.5.1.-, 1.5.1.43
104. carboxynorspermidine carboxy-lyase (norspermidine-forming) (rxn15950): Carboxynorspermidine => CO2 + Bis(3-aminopropyl)amine. EC 4.1.1.-, 4.1.1.96
105. L-Proline:NAD+ 5-oxidoreductase (rxn00929): NADH + 2 H+ + 1-Pyrroline-5-carboxylate => NAD + L-Proline. EC 1.5.1.2; dG'0 -5.7 +/- 2.1 kcal/mol (dGPredictor)
106. L-proline:quinone oxidoreductase (rxn39286): L-Proline + C15602 <=> 1-Pyrroline-5-carboxylate + p-Hydroquinone. EC 1.5.5.2
107. L-Proline:NADP+ 5-oxidoreductase (rxn00931): NADPH + 2 H+ + 1-Pyrroline-5-carboxylate => NADP + L-Proline. EC 1.5.1.2; dG'0 -6.0 +/- 0.0 kcal/mol (openTECR)
108. Agmatine iminohydrolase (rxn01029): H2O + Agmatine => NH3 + N-Carbamoylputrescine. EC 3.5.3.12
109. N-Carbamoylsarcosine amidohydrolase (rxn01140): H2O + 2 H+ + N-Carbamoylsarcosine => CO2 + NH3 + Sarcosine. EC 3.5.1.59
110. Creatine amidinohydrolase (rxn01142): H2O + Creatine => Urea + Sarcosine. EC 3.5.3.3
111. 4-Coumaroyl-CoA:agmatine N4-coumaroyltransferase (rxn01183): Agmatine + 4-Coumaroyl-CoA <=> CoA + H+ + N-(4-Guanidinobutyl)-4-hydroxycinnamide. EC 2.3.1.64; dG'0 -6.3 +/- 0.5 kcal/mol (eQuilibrator)
112. ATP:creatine N-phosphotransferase (rxn01371): ATP + Creatine <=> ADP + H+ + Phosphocreatine. EC 2.7.3.2; dG'0 2.1 +/- 1.0 kcal/mol (openTECR)
113. R07420 (rxn05129): Phosphocreatine => Phosphate + Creatinine
114. Creatinine amidohydrolase (rxn01374): H2O + Creatinine <=> Creatine. EC 3.5.2.10
115. S-Adenosyl-L-methionine:guanidinoacetate N-methyltransferase (rxn01373): S-Adenosyl-homocysteine + H+ + Creatine => S-Adenosyl-L-methionine + Glycocyamine. EC 2.1.1.2
116. 4-acetamidobutanoate amidohydrolase (rxn01460): H2O + 4-Acetamidobutanoate => Acetate + GABA. EC 3.5.1.63; dG'0 -4.5 +/- 0.6 kcal/mol (eQuilibrator)
117. 5-Aminopentanoate:lipoate oxidoreductase (cyclizing) (rxn02029): 5-Aminopentanoate + Lipoate <=> D-Proline + Dihydrolipoate. EC 1.21.4.1, 1.4.1.12
118. 5-Aminopentanoate:lipoate oxidoreductase (cyclizing) (rxn15368): D-Proline + Dihydrolipoate => 5-Aminopentanoate + (R)-Lipoic acid. EC 1.21.4.1
119. Creatinine iminohydrolase (rxn02090): H2O + H+ + Creatinine => NH3 + N-Methylhydantoin. EC 3.5.4.1, 3.5.4.21
120. N-Methylimidazolidine-2,4-dione amidohydrolase (ATP-hydrolysing) (rxn02281): 2 H2O + ATP + N-Methylhydantoin => ADP + Phosphate + 2 H+ + N-Carbamoylsarcosine. EC 3.5.2.14
121. R03314 (rxn02374): L-Glutamate5-semialdehyde <=> H2O + H+ + 1-Pyrroline-5-carboxylate
122. Proline dehydrogenase (rxn09188): H+ + FADH2 + 1-Pyrroline-5-carboxylate => FAD + L-Proline. EC 1.5.99.8
123. N-Acetylputrescine:oxygen oxidoreductase(deaminating)(flavin-containing) (rxn02826): H2O + O2 + N-Acetylputrescine => NH3 + H2O2 + N4-Acetylaminobutanal. EC 1.4.3.4
124. N4-Acetylaminobutanal:NAD+ oxidoreductase (rxn03423): H2O + NAD + N4-Acetylaminobutanal => NADH + 2 H+ + 4-Acetamidobutanoate. EC 1.2.1.3; dG'0 -8.6 +/- 0.4 kcal/mol (eQuilibrator)
125. carbamoyl-phosphate:N2-acetyl-L-ornithine carbamoyltransferase (rxn05012): Carbamoylphosphate + N-Acetylornithine <=> Phosphate + H+ + N-Acetyl-L-citrulline. EC 2.1.3.9
126. N-acetyl-L-citrulline amidohydrolase (rxn15972): H2O + N-Acetyl-L-citrulline <=> Acetate + Citrulline. EC 3.5.1.16; dG'0 -0.7 +/- 1.7 kcal/mol (dGPredictor)
127. R07418 (rxn05127): H2O + NADP + gamma-glutamyl-gamma-butyraldehyde => NADPH + 2 H+ + gamma-Glutamyl-GABA. EC 1.2.1.-; dG'0 -8.6 +/- 0.4 kcal/mol (eQuilibrator)
128. L-Arginine,NADPH:oxygen oxidoreductase (nitric-oxide-forming) (rxn14058): 3 NADPH + 4 O2 + 2 L-Arginine + H+ => 4 H2O + 3 NADP + 2 Citrulline + 2 NO. EC 1.14.13.39
129. D-4-Hydroxy-2-oxoglutarate glyoxylate-lyase (rxn15044): D-4-Hydroxy-2-oxoglutarate <=> Pyruvate + Glyoxalate. EC 4.1.1.3, 4.1.2.14, 4.1.3.16; dG'0 2.8 +/- 0.4 kcal/mol (openTECR)
130. spermidine:oxygen oxidoreductase (3-aminopropanal-forming) (rxn15946): H2O + O2 + Spermidine => H2O2 + Putrescine + 3-Aminopropanal. EC 1.5.3.17
131. 4-coumaroyl-CoA:putrescine N4-coumaroyltransferase (rxn16116): Putrescine + 4-Coumaroyl-CoA <=> CoA + H+ + p-Coumaroylputrescine. EC 2.3.1.-; dG'0 -6.3 +/- 0.5 kcal/mol (eQuilibrator)
132. feruloyl-CoA:agmatine feruloyltransferase (rxn16115): Agmatine + Feruloyl-CoA <=> CoA + H+ + Feruloylagmatine. EC 2.3.1.64
133. feruloyl-CoA:putrescine feruloyltransferase (rxn16117): Putrescine + Feruloyl-CoA <=> CoA + H+ + Subaphyllin. EC 2.3.1.-; dG'0 -6.3 +/- 0.5 kcal/mol (eQuilibrator)
134. D-proline:acceptor oxidoreductase (rxn16338): D-Proline + A <=> 1-Pyrroline-2-carboxylate + AH2. EC 1.5.99.13
135. L-4-hydroxyglutamate semialdehyde dehydrogenase, mitochondrial (rxn30330): H2O + NAD + L-4-Hydroxyglutamatesemialdehyde => NADH + 2 H+ + L-erythro-4-Hydroxyglutamate. EC 1.5.1.12; dG'0 -8.6 +/- 0.4 kcal/mol (eQuilibrator)